Type: chemical
Organism: Homo sapiens

Targets:
- [this chemical] down-regulates PSMB5 by chemical inhibition. Other

Regulator: ixazomib
Identifier: CHEBI:90942